Pathway figure: Summary of potential mechanisms of naringenin in the treatment of COPD
Paper: Evaluation of Naringenin as a Promising Treatment Option for COPD Based on Literature Review and Network Pharmacology. Zhen Chen, et al. Biomolecules. 2020 Dec;10(12):1644. PMC7762561, F7

Caption: Summary of potential mechanisms of naringenin in the treatment of COPD. Naringenin has been shown to act on various signaling pathways such as phosphatidylinositol 3-kinase (PI3K)/protein kinase B (AKT), STAT3, p38 mitogen-activated protein kinase (MAPK), and extracellular signal-regulated kinase (ERK) pathways probably through specific miRNAs. The PI3K/AKT pathway, a bridge in the regulatory network, can activate downstream effectors including caspase-3, Bcl-2, VEGF, eNOS, NF-κB, and Nrf2 thereby participating in the processes of apoptosis, angiogenesis, inflammation, and oxidative stress in COPD pathogenesis.
